Reaction: phosphoenolpyruvate:protein-L-histidine N-pros-phosphotransferase
KEGG reaction R02628

Equation
Phosphoenolpyruvate + Protein histidine <=> Pyruvate + Protein N(pi)-phospho-L-histidine

Compounds
  Pyruvate (C00022, C3H4O3)
  Phosphoenolpyruvate (C00074, C3H5O6P)
  Protein histidine (C00615, C7H8N4O2R2)
  Protein N(pi)-phospho-L-histidine (C04261, C7H9N4O5PR2)

Substrate-product pairs
  Pyruvate / Phosphoenolpyruvate (RC00015)
  Protein histidine / Protein N(pi)-phospho-L-histidine (RC03206)

Enzymes
  phosphoenolpyruvate---protein phosphotransferase (EC 2.7.3.9)

Comment
  enzyme I of the phosphotransferase system (see map02060)

Cross-references
  RHEA: 23883
